Ankrah2021 - Genome scale metabolic model of Drosophila gut microbe Acetobacter fabarum (BioModels MODEL2002040002): Glycerophospholipid metabolism
Organism: Acetobacter fabarum
32 reactions and 8 genes.

1. ACOAAGPAT140, EC 2.3.1.51
   1-tetradecanoyl-sn-glycerol 3-phosphate + Tetradecanoyl-CoA (n-C14:0CoA) → CoA + 1,2-ditetradecanoyl-sn-glycerol 3-phosphate  (cytoplasm)
   Genes: HK20_00835 or HK20_05000

2. ACOAAGPAT160, EC 2.3.1.51
   1-hexadecanoyl-sn-glycerol 3-phosphate + Palmitoyl-CoA (n-C16:0CoA) → CoA + 1,2-dihexadecanoyl-sn-glycerol 3-phosphate  (cytoplasm)
   Genes: HK20_05000 or HK20_00835

3. ACOAAGPAT180, EC 2.3.1.51
   1-octadecanoyl-sn-glycerol 3-phosphate + Stearoyl-CoA (n-C18:0CoA) → CoA + 1,2-dioctadecanoyl-sn-glycerol 3-phosphate  (cytoplasm)
   Genes: HK20_00835 or HK20_05000

4. Ethanolamine ammonia-lyase, EC 4.3.1.7
   Ethanolamine → Acetaldehyde + Ammonium  (cytoplasm)
   Genes: HK20_04220 and HK20_04225

5. Glycerol kinase, EC 2.7.1.30
   ATP + Glycerol ⇌ ADP + Glycerol 3-phosphate + H+  (cytoplasm)
   Genes: HK20_04115

6. Glycerol-3-phosphate dehydrogenase (ubiquinone-8), EC 1.1.5.3
   Glycerol 3-phosphate + Ubiquinone-8 → Dihydroxyacetone phosphate + Ubiquinol-8  (cytoplasm)
   Genes: HK20_04105

7. G3PD8, EC 1.1.5.3
   FAD + Glycerol 3-phosphate ⇌ Dihydroxyacetone phosphate + FADH2  (cytoplasm)
   Genes: HK20_04105

8. Glycerol-3-phosphate dehydrogenase (NAD), EC 1.1.1.94
   Dihydroxyacetone phosphate + H+ + NADH ⇌ Glycerol 3-phosphate + NAD+  (cytoplasm)
   Genes: HK20_04690

9. Glycerol-3-phosphate dehydrogenase (menaquinone-8), EC 1.1.5.3
   Glycerol 3-phosphate + Menaquinone 8 → Dihydroxyacetone phosphate + Menaquinol 8  (cytoplasm)
   Genes: HK20_04105

10. Glycerol-3-phosphate dehydrogenase (NADP), EC 1.1.1.94
   Dihydroxyacetone phosphate + H+ + NADPH ⇌ Glycerol 3-phosphate + NADP+  (cytoplasm)
   Genes: HK20_04690

11. Glycerol-3-phosphate dehydrogenase (demethylmenaquinone-8), EC 1.1.5.3
   2-Demethylmenaquinone 8 + Glycerol 3-phosphate → 2-Demethylmenaquinol 8 + Dihydroxyacetone phosphate  (cytoplasm)
   Genes: HK20_04105

12. Lysophospholipase L2 (2-acylglycerophosphotidate, n-C12:0), EC 3.1.1.5
   2-dodecanoyl-sn-glycerol 3-phosphate + H2O ⇌ Dodecanoate (n-C12:0) + Glycerol 3-phosphate + 2 H+  (cytoplasm)
   Genes: HK20_05190

13. Lysophospholipase L2 (2-acylglycerophosphoethanolamine, n-C12:0), EC 3.1.1.5
   2-Acyl-sn-glycero-3-phosphoethanolamine (n-C12:0) + H2O ⇌ Dodecanoate (n-C12:0) + sn-Glycero-3-phosphoethanolamine + H+  (cytoplasm)
   Genes: HK20_05190

14. Lysophospholipase L2 (2-acylglycerophosphoglycerol, n-C12:0), EC 3.1.1.5
   2-Acyl-sn-glycero-3-phosphoglycerol (n-C12:0) + H2O ⇌ Dodecanoate (n-C12:0) + Glycerophosphoglycerol + H+  (cytoplasm)
   Genes: HK20_05190

15. Lysophospholipase L2 (2-acylglycerophosphoglycerol, n-C14:0), EC 3.1.1.5
   2-Acyl-sn-glycero-3-phosphoglycerol (n-C14:0) + H2O ⇌ Glycerophosphoglycerol + H+ + tetradecanoate (n-C14:0)  (cytoplasm)
   Genes: HK20_05190

16. Lysophospholipase L2 (2-acylglycerophosphoglycerol, n-C16:0), EC 3.1.1.5
   2-Acyl-sn-glycero-3-phosphoglycerol (n-C16:0) + H2O ⇌ Glycerophosphoglycerol + H+ + Hexadecanoate (n-C16:0)  (cytoplasm)
   Genes: HK20_05190

17. Lysophospholipase L2 (2-acylglycerophosphoglycerol, n-C16:1), EC 3.1.1.5
   2-Acyl-sn-glycero-3-phosphoglycerol (n-C16:1) + H2O ⇌ Glycerophosphoglycerol + H+ + hexadecenoate  (cytoplasm)
   Genes: HK20_05190

18. Lysophospholipase L2 (2-acylglycerophosphoglycerol, n-C18:0), EC 3.1.1.5
   2-Acyl-sn-glycero-3-phosphoglycerol (n-C18:0) + H2O ⇌ Glycerophosphoglycerol + H+ + octadecanoate (n-C18:0)  (cytoplasm)
   Genes: HK20_05190

19. Lysophospholipase L2 (2-acylglycerophosphoglycerol, n-C18:1), EC 3.1.1.5
   2-Acyl-sn-glycero-3-phosphoglycerol (n-C18:1) + H2O ⇌ Glycerophosphoglycerol + H+ + octadecenoate  (cytoplasm)
   Genes: HK20_05190

20. Lysophospholipase L2 (2-acylglycerophosphotidate, n-C18:1), EC 3.1.1.5
   2-octadec-11-enoyl-sn-glycerol 3-phosphate + H2O ⇌ Glycerol 3-phosphate + 2 H+ + octadecenoate  (cytoplasm)
   Genes: HK20_05190

21. Lysophospholipase L2 (2-acylglycerophosphotidate, n-C14:0), EC 3.1.1.5
   2-tetradecanoyl-sn-glycerol 3-phosphate + H2O ⇌ Glycerol 3-phosphate + 2 H+ + tetradecanoate (n-C14:0)  (cytoplasm)
   Genes: HK20_05190

22. Lysophospholipase L2 (2-acylglycerophosphotidate, n-C16:0), EC 3.1.1.5
   2-hexadecanoyl-sn-glycerol 3-phosphate + H2O ⇌ Glycerol 3-phosphate + 2 H+ + Hexadecanoate (n-C16:0)  (cytoplasm)
   Genes: HK20_05190

23. Lysophospholipase L2 (2-acylglycerophosphotidate, n-C16:1), EC 3.1.1.5
   2-hexadec-9-enoyl-sn-glycerol 3-phosphate + H2O ⇌ Glycerol 3-phosphate + 2 H+ + hexadecenoate  (cytoplasm)
   Genes: HK20_05190

24. Lysophospholipase L2 (2-acylglycerophosphotidate, n-C18:0), EC 3.1.1.5
   2-octadecanoyl-sn-glycerol 3-phosphate + H2O ⇌ Glycerol 3-phosphate + 2 H+ + octadecanoate (n-C18:0)  (cytoplasm)
   Genes: HK20_05190

25. Lysophospholipase L2 (2-acylglycerophosphoethanolamine, n-C18:0), EC 3.1.1.5
   2-Acyl-sn-glycero-3-phosphoethanolamine (n-C18:0) + H2O ⇌ sn-Glycero-3-phosphoethanolamine + H+ + octadecanoate (n-C18:0)  (cytoplasm)
   Genes: HK20_05190

26. Lysophospholipase L2 (2-acylglycerophosphoethanolamine, n-C14:0), EC 3.1.1.5
   2-Acyl-sn-glycero-3-phosphoethanolamine (n-C14:0) + H2O ⇌ sn-Glycero-3-phosphoethanolamine + H+ + tetradecanoate (n-C14:0)  (cytoplasm)
   Genes: HK20_05190

27. Lysophospholipase L2 (2-acylglycerophosphoethanolamine, n-C16:0), EC 3.1.1.5
   2-Acyl-sn-glycero-3-phosphoethanolamine (n-C16:0) + H2O ⇌ sn-Glycero-3-phosphoethanolamine + H+ + Hexadecanoate (n-C16:0)  (cytoplasm)
   Genes: HK20_05190

28. Lysophospholipase L2 (2-acylglycerophosphoethanolamine, n-C16:1), EC 3.1.1.5
   2-Acyl-sn-glycero-3-phosphoethanolamine (n-C16:1) + H2O ⇌ sn-Glycero-3-phosphoethanolamine + H+ + hexadecenoate  (cytoplasm)
   Genes: HK20_05190

29. Lysophospholipase L2 (2-acylglycerophosphoethanolamine, n-C18:1), EC 3.1.1.5
   2-Acyl-sn-glycero-3-phosphoethanolamine (n-C18:1) + H2O ⇌ sn-Glycero-3-phosphoethanolamine + H+ + octadecenoate  (cytoplasm)
   Genes: HK20_05190

30. Lysophospholipase L2 (2-acylglycerophosphotidate, n-C14:1), EC 3.1.1.5
   2-tetradec-7-enoyl-sn-glycerol 3-phosphate + H2O → Glycerol 3-phosphate + 2 H+ + tetradecenoate (n-C14:1)  (cytoplasm)
   Genes: HK20_05190

31. Lysophospholipase L2 (2-acylglycerophosphoethanolamine, n-C14:1), EC 3.1.1.5
   2-Acyl-sn-glycero-3-phosphoethanolamine (n-C14:1) + H2O → sn-Glycero-3-phosphoethanolamine + H+ + tetradecenoate (n-C14:1)  (cytoplasm)
   Genes: HK20_05190

32. Lysophospholipase L2 (2-acylglycerophosphoglycerol, n-C14:1), EC 3.1.1.5
   2-Acyl-sn-glycero-3-phosphoglycerol (n-C14:1) + H2O → Glycerophosphoglycerol + H+ + tetradecenoate (n-C14:1)  (cytoplasm)
   Genes: HK20_05190

Genes: HK20_00835, HK20_05000, HK20_04220, HK20_04225, HK20_04115, HK20_04105, HK20_04690, HK20_05190